Pathway figure: Biosynthetic mechanisms of isoflavone accumulation affected by different growth patterns in Astragalus mongholicus products
Paper: Biosynthetic mechanisms of isoflavone accumulation affected by different growth patterns in Astragalus mongholicus products. Fusheng Zhang, et al. BMC Plant Biol. 2022;22:410. PMC9396891, F2

Caption: Isoflavone biosynthetic pathway in A. mongholicus. PAL, phenylalanine ammonia lyase; C4H, cinnamate-4-hydroxylase; 4CL, 4-coumaroyl CoA ligase; CHS, chalcone synthase; CHR, chalcone reductase; CHI, chalcone isomerase; IFS, isoflavone synthase; IOMT, isoflavone O-methyltransferase; I3′H, isoflavone 3′hydroxylase; UFGT, UDP-glucose: formononetin-7-O-glucosyltransferase; and UCGT, UDP-glucose: calycosin-7-O-glucosyltransferase
